Compound: Eupacunoxin
KEGG compound C09429

Properties:
  Formula: C22H28O8
  Exact mass: 420.1784
  Mol weight: 420.45

Classification:
  Phytochemical compounds > Terpenoids > Sesquiterpenoids (C15) > Germacrenes

Cross-references:
  CAS: 33853-88-2
  PubChem: 11620
  KNApSAcK: C00003268
  NIKKAJI: J18.795J
